# (Gal)1 (GlcNAc)1 (Neu5Ac)1 (Asn)1
KEGG glycan G10628

[Properties]
Mass: 656.6 (Asn)
Composition: (Gal)1 (GlcNAc)1 (Neu5Ac)1 (Asn)1

[Cross-references]
CCSD
:
108
3619
4085
11272
19532
25375
25656
30511
32454
38426
41576
42831
43936
43938
44023
GlyTouCan:
G73578JC
JCGGDB:
JCGG-STR013995
